MNXR113013: R09598

Reaction: cob(II)yrinate c-monoamide (MNXM11139) + 2 H(+) (MNXM1) + ADP (MNXM40333) + L-glutamate (MNXM741173) + phosphate (MNXM9) = L-glutamine (MNXM37) + ATP (MNXM3) + cob(II)yrinate (MNXM741356) + H2O (WATER)
Mass and charge balanced.
Compounds:
- cob(II)yrinate c-monoamide (MNXM11139; seedM:cpd35904), C45H53CoN5O13, charge -6, SMILES CC1=C2N3C(=C(CCC(=O)[O-])[C@]2(C)CC(N)=O)C=C2[N+]4=C(C(C)=C5N6[C@H]([C@H](CC(=O)[O-])[C@@]5(C)CCC(=O)[O-])[C@]5(C)[N+](=C1[C@@H](CCC(=O)[O-])[C@]5(C)CC(=O)[O-])[Co-2]364)[C@@H](CCC(=O)[O-])C2(C)C
- H(+) (MNXM1; mnx:PROTON), H, charge 1, SMILES [H+]
- ADP (MNXM40333; chebi:456216), C10H12N5O10P2, charge -3, SMILES NC1=NC=NC2=C1N=CN2[C@@H]1O[C@H](COP(=O)([O-])OP(=O)([O-])[O-])[C@@H](O)[C@H]1O
- L-glutamate (MNXM741173; chebi:29985), C5H8NO4, charge -1, SMILES [NH3+][C@@H](CCC(=O)[O-])C(=O)[O-]
- phosphate (MNXM9; chebi:43474), HO4P, charge -2, SMILES [H]OP(=O)([O-])[O-]
- L-glutamine (MNXM37; chebi:58359), C5H10N2O3, charge 0, SMILES NC(=O)CC[C@H]([NH3+])C(=O)[O-]
- ATP (MNXM3; chebi:30616), C10H12N5O13P3, charge -4, SMILES NC1=NC=NC2=C1N=CN2[C@@H]1O[C@H](COP(=O)([O-])OP(=O)([O-])OP(=O)([O-])[O-])[C@@H](O)[C@H]1O
- cob(II)yrinate (MNXM741356; chebi:58894), C45H52CoN4O14, charge -6, SMILES C/C1=C2/N([Co+])[C@H]([C@H](CC(=O)[O-])[C@@]2(C)CCC(=O)[O-])[C@]2(C)N=C(/C(C)=C3\N=C(/C=C4\N=C1[C@@H](CCC(=O)[O-])C4(C)C)[C@@H](CCC(=O)[O-])[C@]3(C)CC(=O)[O-])[C@@H](CCC(=O)[O-])[C@]2(C)CC(=O)[O-]
- H2O (WATER; mnx:WATER), H2O, charge 0, SMILES [H]O[H]
EC numbers: 6.3.5.11 (cobyrinate a,c-diamide synthase (glutamine-hydrolyzing))

The same reaction in each source database:
- KEGG R09598: Cobyrinate + L-Glutamine + ATP + H2O <=> Cobyrinate c-monamide + L-Glutamate + ADP + Orthophosphate
- MetaCyc RXN-14256: cobyrinate + L-glutamine + ATP + H2O => cob(II)yrinate c-monoamide + L-glutamate + ADP + phosphate + H+
- Rhea 34547: cob(II)yrinate + L-glutamine + ATP + H2O = cob(II)yrinate c monoamide + L-glutamate + ADP + phosphate + H(+)
- ModelSEED rxn16440 (R09598): H2O + ATP + L-Glutamine + 2 H+ + Cobyrinate = ADP + Phosphate + L-Glutamate + Cobyrinate c-monamide
- ModelSEED rxn41032: H2O + ATP + L-Glutamine + Cobyrinate = ADP + Phosphate + L-Glutamate + H+ + cob(II)yrinate c-monoamide
